OptFlux repository model iCyh755: Cysteine and methionine metabolism
Organism: an organism that the file does not name
15 reactions and 14 genes.
The model file names no subsystems; reactions are grouped by the subsystem or pathway that their identifiers have in BiGG, VMH, KEGG or MetaCyc, so a group may be only a fragment of its pathway.

reaction | equation | compartment | EC | gene rule | PMID
S-Adenosyl-L-homocysteine hydrolase | H2O + S-Adenosyl-homocysteine => Homocysteine + Adenosine | cytosol | 3.3.1.1 | Cyan8802_2416 | -
5-Methyltetrahydrofolate:L-homocysteine S-methyltransferase | Homocysteine + 5-Methyltetrahydrofolate => H+ + L-Methionine + Tetrahydrofolate | cytosol | 2.1.1.13 | Cyan8802_3611 | -
ATP:L-methione S-adenosyltransferase | H2O + ATP + L-Methionine => Phosphate + PPi + S-Adenosyl-L-methionine | cytosol | 2.5.1.6 | Cyan8802_1858 | -
S-Adenosyl-L-methionine carboxy-lyase | H+ + S-Adenosyl-L-methionine => CO2 + S-Adenosylmethioninamine | cytosol | 4.1.1.50 | Cyan8802_1030 | -
S-Adenosylmethioninamine:putrescine 3-aminopropyltransferase | S-Adenosylmethioninamine + Spermidine => H+ + 5-Methylthioadenosine + Spermine | cytosol | 2.5.1.16 | Cyan8802_2046 | -
5'-Methylthioadenosine:orthophosphate | Phosphate + 5-Methylthioadenosine => Adenine + methylthioribose-1-phosphate | cytosol | 2.4.2.28 | Cyan8802_4047 | -
5-Methylthio-5-deoxy-D-ribose-1-phosphate ketol-isomerase | methylthioribose-1-phosphate <=> methylthioribulose-1-phosphate | cytosol | 5.3.1.23 | Cyan8802_2717 | -
S-Methyl-5-thio-D-ribulose-1-phosphate hydro-lyase | methylthioribulose-1-phosphate => H2O + 2,3-diketo5-methylthio-1-phosphopentane | cytosol | 4.2.1.109 | Cyan8802_1603 | -
S-Adenosylmethioninamine:putrescine 3-aminopropyltransferase | S-Adenosylmethioninamine + Putrescine => H+ + 5-Methylthioadenosine + Spermidine | cytosol | 2.5.1.16 | Cyan8802_2046 | -
N-Formyl-L-methionine amidohydrolase | H2O + N-Formyl-L-methionine => L-Methionine + Formate | cytosol | 3.5.1.31 | Cyan8802_4010 | -
serine O-acetyltransferase | Acetyl-CoA + L-Serine <=> CoA + O-Acetyl-L-serine | cytosol | 2.3.1.30 | Cyan8802_1165 or Cyan8802_1807 | -
O3-Acetyl-L-serine acetate-lyase (adding hydrogen sulfide) | H2S + O-Acetyl-L-serine => H+ + Acetate + L-Cysteine | cytosol | 2.5.1.47 | Cyan8802_0444 or Cyan8802_2138 | -
1,2-dihydroxy-5-(methylthio)pent-1-en-3-one:oxygen oxidoreductase | O2 + 1,2-dihydroxy-3-keto-5-methylthiopentene => H+ + Formate + 4-methylthio 2-oxobutyrate | cytosol | 1.13.11.54 | Cyan8802_1176 | -
Acetyl-CoA:L-homoserine O-acetyltransferase | Acetyl-CoA + L-Homoserine <=> CoA + O-Acetyl-L-homoserine | cytosol | 2.3.1.31 | - | -
O-Acetyl-L-homoserine acetate-lyase (adding methanethiol) | H2S + O-Acetyl-L-homoserine => H+ + Acetate + Homocysteine | cytosol | 2.5.1.47 | Cyan8802_0444 or Cyan8802_2138 | -